# mitochondrial fission factor
KEGG ortholog K22076
Symbol: MFF

Diseases:
- Encephalopathy due to defective mitochondrial and peroxisomal fission (H01900)

Functional classification:
- KEGG Orthology (KO) > Brite Hierarchies > Protein families: genetic information processing > Mitochondrial biogenesis
- Mitochondrial biogenesis > Mitochondrial quality control factors > Mitochondrial dynamics > Fission and Fusion factors

Genes in model organisms:
- Homo sapiens (human): MFF
- Mus musculus (house mouse): Mff
- Drosophila melanogaster (fruit fly): Tango11
- Caenorhabditis elegans (nematode): mff-2
- Rattus norvegicus (rat): Mff
- Danio rerio (zebrafish): mffa, mffb

References:
- Gandre-Babbe S and van der Bliek AM. The novel tail-anchored membrane protein Mff controls mitochondrial and peroxisomal fission in mammalian cells. Mol Biol Cell 19:2402-12 (2008) doi:10.1091/mbc.E07-12-1287
